# Raclopride C11 (USAN)
KEGG drug D05690

## Properties
- Formula: C15H20Cl2N2O3
- Exact mass: 345.0965
- Mol weight: 347.23

## Efficacy
- Radioactive agent

## Targets
- DRD2

## Pathways of the targets
- Neuroactive ligand-receptor interaction (hsa04080)

## Classification
- Target-based classification of drugs > G Protein-coupled receptors > Rhodopsin family > Dopamine > DRD2

## Cross-references
- CAS: 97849-54-2
- PubChem: 47207351
- LigandBox: D05690
